Organism: Streptomyces avermitilis (strain ATCC 31267 / DSM 46492 / JCM 5070 / NBRC 14893 / NCIMB 12804 / NRRL 8165 / MA-4680)

Sub-pathway: acetyl-CoA from acetate
Step 1 of 2: Acetate kinase, gene ackA (SAV_2824), UniProt Q82JD1, EC 2.7.2.1
  acetate + ATP = acetyl phosphate + ADP [RHEA:11352]
  Cofactors: Mg(2+), Mn(2+)
  Location: Cytoplasm
  Evidence for the pathway: by sequence model
Step 2 of 2: Phosphate acetyltransferase, gene pta (SAV_2823), UniProt Q82JD2, EC 2.3.1.8
  acetyl-CoA + phosphate = acetyl phosphate + CoA [RHEA:19521]
  Location: Cytoplasm

Pathway: acetyl-CoA biosynthesis (metabolic intermediate biosynthesis) in Streptomyces avermitilis (strain ATCC 31267 / DSM 46492 / JCM 5070 / NBRC 14893 / NCIMB 12804 / NRRL 8165 / MA-4680).
